Type: protein
Organism: Homo sapiens

Curated causal relations that act on it:
1. PRKCD (Protein kinase C delta type) up-regulates the activity of [this protein] by phosphorylation.
  Evidence (PMID 32939232; Homo sapiens): PKCδ induces [this protein] phosphorylation.

Regulated entity: FMNL1
Identifier: O95466
Protein name: Formin-like protein 1